Curated chemical-gene interactions, Comparative Toxicogenomics Database
Organism: Homo sapiens

Interactions in context:
- the compound binds to and results in increased activity of NR1I2 protein (PMID 33049310)
- the compound binds to and results in increased activity of PPARG protein (PMID 33049310)

Compound: farglitazar (MeSH C422415)
